Organism: Shigella boydii serotype 4 (strain Sb227)

Sub-pathway: dimethylallyl diphosphate from (2E)-4-hydroxy-3-methylbutenyl diphosphate
Step 1 of 1: 4-hydroxy-3-methylbut-2-enyl diphosphate reductase, gene ispH (SBO_0028), UniProt Q326J4, EC 1.17.7.4
  isopentenyl diphosphate + 2 oxidized [2Fe-2S]-[ferredoxin] + H2O = (2E)-4-hydroxy-3-methylbut-2-enyl diphosphate + 2 reduced [2Fe-2S]-[ferredoxin] + 2 H(+) [RHEA:24488]
  dimethylallyl diphosphate + 2 oxidized [2Fe-2S]-[ferredoxin] + H2O = (2E)-4-hydroxy-3-methylbut-2-enyl diphosphate + 2 reduced [2Fe-2S]-[ferredoxin] + 2 H(+) [RHEA:24825]
  Cofactors: [4Fe-4S] cluster
  Function: Catalyzes the conversion of 1-hydroxy-2-methyl-2-(E)-butenyl 4-diphosphate (HMBPP) into a mixture of isopentenyl diphosphate (IPP) and dimethylallyl diphosphate (DMAPP). Acts in the terminal step of the DOXP/MEP pathway for isoprenoid precursor biosynthesis.
  Evidence for the pathway: by sequence model

Sub-pathway: dimethylallyl diphosphate from isopentenyl diphosphate
Step 1 of 1: Isopentenyl-diphosphate Delta-isomerase, gene idi (SBO_3103), UniProt Q31WF1, EC 5.3.3.2
  isopentenyl diphosphate = dimethylallyl diphosphate [RHEA:23284]
  Cofactors: Mg(2+), Mn(2+)
  Location: Cytoplasm
  Function: Catalyzes the 1,3-allylic rearrangement of the homoallylic substrate isopentenyl (IPP) to its highly electrophilic allylic isomer, dimethylallyl diphosphate (DMAPP).
  Evidence for the pathway: by sequence model

Pathway: dimethylallyl diphosphate biosynthesis (isoprenoid biosynthesis) in Shigella boydii serotype 4 (strain Sb227).
